Type: synthetic organic

Targets:
M1 receptor [CHRM1] (antagonist; pKi 6.6-7.3; human; PMID 8759038, 9029489, 1994002, 9113359)
M1 receptor [Chrm1] (antagonist; pKi 7.8; rat; PMID 2704370)
M2 receptor [Chrm2] (antagonist; pKi 7.3; rat; PMID 9454790)
M2 receptor [CHRM2] (antagonist; pKi 7.3-8.4; human; PMID 8759038, 2704370, 9454790, 16188951, 1994002, 9113359)
M3 receptor [CHRM3] (antagonist; pKi 6.1-6.9; human; PMID 8759038, 2704370, 9029489, 1994002, 9113359)
M4 receptor [CHRM4] (antagonist, non-selective; pKi 6.6-7.5; human; PMID 8759038, 2704370, 1994002, 9113359)
M5 receptor [CHRM5] (antagonist, non-selective; pKi 6.3-7.2; human; PMID 8759038, 2704370, 1994002, 9113359)

Ligand: methoctramine